Possible Homo sapiens genes, matched automatically to the figure's text: CASR, EGFR, TGFA, EGF

Caption: Membrane receptors on parietal and enterochromaffin-like (ECL) cells and intracellular signaling pathways that regulate gastric acid secretion. Stimulatory pathways are indicated in green, and inhibitory pathways are indicated with red lines. The parietal cell expresses G protein-coupled receptors (GPCRs) for acid secretagogues, including the muscarinic receptor (M3) for acetylcholine, the gastrin receptor (CCK2), and the histamine receptor (H2). M3 and CCK2 receptors are coupled to G protein Gq that activates phospholipase C (PLC), which leads to intracellular Ca2+ release to potentiate acid secretion. Binding of histamine to the H2 receptor activates adenylate cyclase (AC) to generate cAMP through Gs signal, which potently stimulates H+-K+-ATPase (H/K) activity via cAMP-dependent protein kinase (PKA). Histamine release from ECL cells is stimulated by a variety of receptors, including CCK2, PAC1, EP4, and the motilin receptors. Several receptors for inhibitors of gastric acid secretion are present on parietal cells including GLP-1R, NTS2, IP, EP3, CRF2, EGFR, and SST2 receptors. The inhibitory G protein (Gi) suppresses AC activities to inhibit cAMP-mediated secretory pathways. Additionally, nitric oxide (NO) inhibits acid secretion through the cGMP pathway. Angiotensin-like peptide receptor (APJ), activated by parietal cell-derived apelin, exerts both inhibitory and stimulatory effects. The H3 histamine receptor, expressed on ECL cells, contributes to negative feedback for histamine release.
Paper: The Physiology of the Gastric Parietal Cell. Amy C. Engevik, et al. Physiol Rev. 2020 Apr 1;100(2):573-602. PMC7327232, F4
Pathway figure: Membrane receptors on parietal and enterochromaffin-like (ECL) cells and intracellular signaling pathways that regulate gastric acid secretion
